Organism: Haloarcula marismortui (strain ATCC 43049 / DSM 3752 / JCM 8966 / VKM B-1809) (Halobacterium marismortui)

Sub-pathway: chorismate from D-erythrose 4-phosphate and phosphoenolpyruvate
Step 3 of 7: 3-dehydroquinate dehydratase, gene aroD (rrnAC1877), UniProt Q5V145, EC 4.2.1.10
  3-dehydroquinate = 3-dehydroshikimate + H2O [RHEA:21096]
  Function: Involved in the third step of the chorismate pathway, which leads to the biosynthesis of aromatic amino acids. Catalyzes the cis-dehydration of 3-dehydroquinate (DHQ) and introduces the first double bond of the aromatic ring to yield 3-dehydroshikimate.
  Evidence for the pathway: by sequence model
Step 4 of 7: Shikimate dehydrogenase (NADP(+)), gene aroE (rrnAC0707), UniProt Q5V450, EC 1.1.1.25
  shikimate + NADP(+) = 3-dehydroshikimate + NADPH + H(+) [RHEA:17737]
  Evidence for the pathway: by sequence model
Step 7 of 7: Chorismate synthase, gene aroC (rrnAC0124), UniProt Q5V5K5, EC 4.2.3.5
  5-O-(1-carboxyvinyl)-3-phosphoshikimate = chorismate + phosphate [RHEA:21020]
  Cofactors: FMNH2
  Function: Catalyzes the anti-1,4-elimination of the C-3 phosphate and the C-6 proR hydrogen from 5-enolpyruvylshikimate-3-phosphate (EPSP) to yield chorismate, which is the branch point compound that serves as the starting substrate for the three terminal pathways of aromatic amino acid biosynthesis. This reaction introduces a second double bond into the aromatic ring system.
  Evidence for the pathway: by sequence model

Pathway: chorismate biosynthesis (metabolic intermediate biosynthesis) in Haloarcula marismortui (strain ATCC 43049 / DSM 3752 / JCM 8966 / VKM B-1809) (Halobacterium marismortui).
